Potential mechanism of irradiation-induced ferroptosis and regulatory targets of GBF-8
Active Components of Ginkgo biloba Flower Attenuate Radiation-Induced Cognitive Impairment via Inhibiting Ferroptosis. Ruihong Li, et al. Antioxidants (Basel). 2026 Feb;15(2). PMC12938514, F9

The potential mechanism of irradiation-induced ferroptosis and regulatory targets of GBF-8. Key pathway components modulated by GBF-8 are highlighted in red (By http://www.figdraw.com, accessed on 4 January 2026)

Candidate Homo sapiens genes, from OCR of the figure and alias matching: SLC7A11, SLC1A5, EIF4EBP1, GLS, STAT3, GPX4, NQO1
